VEGF and VEGFR signaling network
Source: NCI Pathway Interaction Database, through Pathway Commons. Organism: Homo sapiens.
Genes (10): FLT1, FLT4, KDR, NRP1, NRP2, PGF, VEGFA, VEGFB, VEGFC, VEGFD
The pairs below are inferred automatically from reactions and complexes. Any citations are for those, not for the pair itself.

Network:
Found in complexes with one another: FLT1, KDR, NRP1, VEGFA [PMID 13678960].
Found in complexes with one another: FLT4, KDR, NRP2, VEGFC [PMID 13678960, 16816121, 25800053].
Found in complexes with one another: FLT1, KDR, PGF, VEGFA.
Found in complexes with one another: FLT4, KDR, VEGFC, VEGFD [PMID 13678960].
Found in complexes with one another: FLT1, NRP2, VEGFA.
Found in complexes with one another: FLT1, VEGFB.
Found in complexes with one another: FLT4, VEGFA.